MCC: innate immunity interactions
Curated in InnateDB. Organism: Homo sapiens.

ERBB2IP physically interacts with MCC (physical interaction). peptide array, PMID 15123239; unspecified method, PMID 15123239
GTF2E2 interacts with MCC (physical association). coimmunoprecipitation, epithelial cell, embryonic kidney cell line, PMID 21988832; affinity chromatography technology, PMID 21988832